Reaction: 4'-demethylepipodophyllotoxin (MNXM151038) + [Oxidized NADPH---hemoprotein reductase] (MNXM729103) + H2O (WATER) = (-)-4'-desmethyl-deoxypodophyllotoxin (MNXM37012) + [Reduced NADPH---hemoprotein reductase] (MNXM728239) + O2 (MNXM735438)
Not balanced or not checked.
Compounds:
- 4'-demethylepipodophyllotoxin (MNXM151038; chebi:74422), C21H20O8, charge 0, SMILES COC1=CC([C@@H]2C3=C(C=C4OCOC4=C3)[C@@H](O)[C@H]3COC(=O)[C@H]23)=CC(OC)=C1O
- [Oxidized NADPH---hemoprotein reductase] (MNXM729103; keggC:C03161)
- H2O (WATER; mnx:WATER), H2O, charge 0, SMILES [H]O[H]
- (-)-4'-desmethyl-deoxypodophyllotoxin (MNXM37012; chebi:1729), C21H20O7, charge 0, SMILES COC1=CC([C@@H]2C3=CC4=C(C=C3C[C@H]3COC(=O)[C@@H]32)OCO4)=CC(OC)=C1O
- [Reduced NADPH---hemoprotein reductase] (MNXM728239; keggC:C03024)
- O2 (MNXM735438; chebi:15379), O2, charge 0, SMILES O=O

The same reaction in each source database:
- KEGG: 4'-Demethyldeoxypodophyllotoxin + [Reduced NADPH---hemoprotein reductase] + Oxygen <=> 4'-Demethylepipodophyllotoxin + [Oxidized NADPH---hemoprotein reductase] + H2O

Names: (-)-deoxypodophyllotoxin,[reduced NADPH---hemoprotein reductase]:oxygen oxidoreductase (4-hydroxylating); (-)-4'-demethyl-deoxypodophyllotoxin 4-hydroxylase
EC numbers: 1.14.14.132 ((-)-4'-demethyl-deoxypodophyllotoxin 4-hydroxylase)
Source identifiers: KEGG R11212
MetaNetX MNXR151029
